1-methylphenanthrene
Rattus norvegicus, Comparative Toxicogenomics Database, MeSH C041507

1-methylphenanthrene affects the expression of mRNA:
- Cyp1a1, Cyp1b1 (PMID 27099206)

1-methylphenanthrene results in increased activity of protein:
- Ahr (PMID 11339718)

1-methylphenanthrene results in increased expression of protein:
- Cyp1a1 (PMID 11339718)

1-methylphenanthrene results in increased phosphorylation of protein:
- Tp53 (PMID 17941746)

Interactions in context:
- [1-methylphenanthrene results in increased activity of AHR protein] which results in increased expression of CYP1A1 mRNA (PMID 17941746)
- 1-methylphenanthrene inhibits the reaction [Metribolone binds to AR protein] (PMID 3695475)
- 1-methylphenanthrene affects the reaction [Benzo(a)pyrene affects the expression of CYP1A1 mRNA] (PMID 27099206)
- 1-methylphenanthrene affects the reaction [Benzo(a)pyrene affects the expression of CYP1B1 mRNA] (PMID 27099206)
